hsa-miR-4674
Mus musculus, miRTarBase

Content: experimentally tested microRNA to target interactions; genes are those of the organism named

Weak evidence from HITS-CLIP聽, PMID 24038734 (1):
Map1b
